Organism: Homo sapiens

Receptors in cell-cell communication lists:
- ACVR2A (Activin receptor type-2A): listed by Baccin 2019 (via LIANA), CellCall (via LIANA), CellPhoneDB (via LIANA), CellPhoneDB v5, CellTalkDB, Cellinker (via LIANA), ConnectomeDB2025, EMBRACE (via LIANA), LRdb, NicheNet v1, NicheNet v2, OmniPath ligrecextra, Pavlicev 2017, Qiao 2014, Ramilowski 2015, connectomeDB2020, iTALK; Signaling by Inhibin/Activin; ligand-receptor; secreted ligand; literature supported; stimulation; PMID 22710174, 12651901, 25180271
- ACVR2B (Activin receptor type-2B): listed by Baccin 2019 (via LIANA), CellCall (via LIANA), CellPhoneDB (via LIANA), CellPhoneDB v5, CellTalkDB, Cellinker (via LIANA), ConnectomeDB2025, EMBRACE (via LIANA), LRdb, NicheNet v1, NicheNet v2, OmniPath ligrecextra, Pavlicev 2017, Qiao 2014, Ramilowski 2015, connectomeDB2020, iTALK; Signaling by Inhibin/Activin; ligand-receptor; secreted ligand; literature supported; stimulation; PMID 22710174, 12651901, 25180271
- ACVR1 (Activin receptor type-1): listed by Baccin 2019 (via LIANA), CellTalkDB, EMBRACE (via LIANA), LIANA consensus, LRdb, NicheNet v1, NicheNet v2, OmniPath ligrecextra, Pavlicev 2017, Qiao 2014, Ramilowski 2015, iTALK; literature supported; stimulation; PMID 26198319, 32196115, 12651901
- ACVR1B (Activin receptor type-1B): listed by Baccin 2019 (via LIANA), CellCall (via LIANA), CellTalkDB, EMBRACE (via LIANA), LRdb, NicheNet v1, NicheNet v2, OmniPath ligrecextra, Pavlicev 2017, Qiao 2014, Ramilowski 2015, iTALK; literature supported; stimulation; PMID 26198319, 32196115, 12651901
- ACVR1B+ACVR2A: listed by CellChatDB (via LIANA), CellChatDB v2, LIANA consensus, OmniPath ligrecextra; ACTIVIN signalling; secreted signaling; KEGG: hsa04356
- ACVR1B+ACVR2B: listed by CellChatDB (via LIANA), CellChatDB v2, LIANA consensus, OmniPath ligrecextra; ACTIVIN signalling; secreted signaling; KEGG: hsa04357
- ACVR1C+ACVR2A: listed by CellChatDB (via LIANA), CellChatDB v2, LIANA consensus, OmniPath ligrecextra; ACTIVIN signalling; secreted signaling; KEGG: hsa04358
- ACVR1C+ACVR2B: listed by CellChatDB (via LIANA), CellChatDB v2, LIANA consensus, OmniPath ligrecextra; ACTIVIN signalling; secreted signaling; KEGG: hsa04359
- ACVR1C (Activin receptor type-1C): listed by ConnectomeDB2025; PMID 35736809, 39283655
- GDF1 (Embryonic growth/differentiation factor 1): listed by OmniPath ligrecextra; inhibition
- GDF3 (Growth/differentiation factor 3): listed by OmniPath ligrecextra; inhibition
- NODAL (Nodal homolog): listed by OmniPath ligrecextra; inhibition
- TGFB1 (Transforming growth factor beta-1 proprotein): listed by OmniPath ligrecextra; inhibition
- TGFB2 (Transforming growth factor beta-2 proprotein): listed by OmniPath ligrecextra; inhibition
- TGFB3 (Transforming growth factor beta-3 proprotein): listed by OmniPath ligrecextra; inhibition

Ligand: INHBC
Protein name: Inhibin beta C chain